Candidate Homo sapiens genes, from OCR of the figure and alias matching: TFIP11, SMOX, PAOX, CHRDL1, KLHDC8B, SUCO, CBR1, CNR1, CXADR, POR, VDAC2, CLDN1, PDP1, HPT, MRS2, ENO1

Caption: Analysis of the expression levels of candidate genes in the chlorophyll metabolic pathway. The candidate genes selected in this study are highlighted in red text, while other key pathway genes are highlighted in white text. GLK2, golden2-like2; DXS,1-deoxy-D-xylose-5-phosphate synthase; GUN4, genomes uncoupled 4; NTRC, NADPH-dependent thioredoxin reductase; HEMA1, glutamyl-tRNA reductase1; PAO, pheophorbide a oxygenase; SGR, stay-green; LIL3, light-harvesting-like3; CAO, chlorophyllide an oxygenase; PPH, pheophytynase; POR, protochlorophyllide an oxidoreductase; CHLG, chlorophyll synthase; CLD1, chlorophyll dephytylase1; CBR, Chlorophyll b reductase; HCAR: 7-hydroxymethyl chlorophyll a reductase
Paper: Dynamic identification of candidate genes associated with higher tocopherol biosynthesis in Brassica napus seeds. Yunyun Zhang, et al. Front Plant Sci. 2025;16(NA). PMC12176815, F8
Pathway figure: Analysis of the expression levels of candidate genes in the chlorophyll metabolic pathway
